MNXR146202: Quinate exchange

Reaction: L-quinate [side 1] = L-quinate [side 2]
Mass and charge balanced. Transport between compartments.

The same reaction in each source database:
- BiGG EX_quin_e (Quinate exchange): Quinate [model boundary] = Quinate [extracellular]
- BiGG QUIN2tex (Quinate transport via diffusion (extracellular to periplasm)): Quinate [periplasm] = Quinate [extracellular]
- BiGG QUIN2tpp (Quinate transport (periplasm)): Quinate [cytosol] = Quinate [periplasm]
- BiGG QUIN_Et (Quinate transport (transport mechanism unknown - evidence from biolog data)): Quinate [cytosol] = Quinate [extracellular]
- Rhea 35195: L-quinate(in) = L-quinate(out)
- ModelSEED rxn12452 (transport of quinate [extraorganism-periplasm](passive); QUINtex; Quinate transport via diffusion; transport of quinate (passive)): Quinate [inside] = Quinate [outside]
- ModelSEED rxn31859 (Quinate transport via diffusion; TR_met1083_c_r; transport of quinate (passive)): Quinate [inside] = Quinate [outside]
- ModelSEED rxn31862 (Quinate transport via diffusion; TR_met1083_c_p; transport of quinate (passive)): Quinate [inside] = Quinate [outside]
- ModelSEED rxn31865 (Quinate transport via diffusion; TR_met1083_c_m; transport of quinate (passive)): Quinate [inside] = Quinate [outside]
